Organism: Canis lupus familiaris
Source: CORUM 5.0

Subunits:
1. CRB3
2. PALS1
3. PATJ

Complex: CRB3-PALS1-PATJ cell polarity complex